TBC1D3 (Homo sapiens): relations recorded in Comparative Toxicogenomics Database

TBC1D3 is affected by 2-palmitoylglycerol [PMID 37199045]; Vitamin E [PMID 19244175]; amiodarone [PMID 19774075]; cadmium atom [PMID 24376830]; cyclosporin A [PMID 22147139]; valproic acid [PMID 29154799].